terminal olefins biosynthesis I

Organisms with evidence: Carthamus tinctorius
Source: PlantCyc 17.0

Identifier: PWY-7026
Pathway class: Alkene Biosynthesis
Expected taxonomic range: Eukaryota; Bacteria
References: PMID 21216900

Summary:
General Background Organisms produce hydrocarbons of different types by different mechanisms. Several mechanisms have been described for the production of hydrocarbons from fatty acids or their intermediates, including synthesis of alkanes from fatty aldehydes by decarbonylation (see alkane biosynthesis I and alkane biosynthesis II), synthesis of long-chain olefins by head-to head condensation of fatty acids (see for example hentriaconta-3,6,9,12,15,19,22,25,28-nonaene biosynthesis), and production of alkenes from fatty acids by decarboxylation (see terminal olefins biosynthesis I and terminal olefins biosynthesis II). 1-Alkenes are acyclic hydrocarbons with a single carbon-carbon double bond at the very end of the molecule. Terminal olefins are similar, but may contain additional double bonds throughout the molecule. They are natural products that have important industrial applications as both fuels and chemicals. 1-Alkenes have been reported to occur in both prokaryotes eukaryotes, and are produced by several mechanisms. One such mechanism is the decarbonylation of unsaturated fatty aldehydes [PMID 17731762, 3343228]. However, in some cases the alkenes are synthesized by decarboxylation of free fatty acids. Examples are 1-pentadecene in beetles of the genus Tribolium, 1-heptadecene and related higher unsaturated polyenes in plants such as Carthamus tinctorius [PMID 2583180, 3816783], and C23-C33 dienes and trienes in the green microalga Botryococcus braunii BOT88-2. About This Pathway This pathway describes the production of terminal olefins by decarboxylation of fatty acids. The process has been described in Carthamus tinctorius (safflower) [PMID 2583180, 3816783], and in Gram-positive bacteria of the Jeotgalicoccus genus. Germinating safflower seedlings contain several 1-alkenes and terminal olefins, including 1-pentadecene, 1-heptadecene, 1,8-heptadecadiene, 1,8,11-heptadecatriene and 1,8,11,14-heptadecatetraene, which are derived from palmitate, stearate, oleate, linoleate and α-linolenate, respectively [PMID 3816783]. Analysis of several Jeotgalicoccus strains showed the presence of several 1-alkenes and terminal olefins, including 1-heneicosene, 19-methyl-1-eicosene, 18-methyl-1-nonadecene, 17-methyl-1-nonadecene, 1-nonadecene, 17-methyl-1-octadecene, 16-methyl-1-heptadecene and 15-methyl-1-heptadecene [PMID 21216900]. Cell-free lysates of Jeotgalicoccus sp. ATCC 8456 converted arachidate and stearate exclusively to 1-nonadecene and 1-heptadecene, respectively, while in vivo bioconversion of C16 and C18 fatty acids was primarily to C19 terminal olefins, suggesting that shorter chain length fatty acids may be elongated prior to decarboxylation in vivo. The enzyme catalyzing the conversion in Jeotgalicoccus sp. ATCC 8456 is a P450 enzyme that uses hydrogen peroxide as its main source of electrons. In addition to decarboxylation, the enzyme also functions as a hydroxylase, forming minor amounts of hydroxy fatty acids [PMID 21216900]. A mechanism that explains how the enzyme can catalyze both hydroxylation and decarboxylation of its substrates has been proposed [PMID 21216900]. According to the model, the iron center of the P450 enzyme is oxidized by hydrogen peroxide to the high-energy oxo-ferryl heme via the hydrogen peroxide shunt. The iron then abstracts a hydrogen atom from either the α or β position of the free fatty acid, giving rise to a carbon radical on the substrate. At this point two different reactions could take place. If the oxygen rebounds, it results in hydroxylation at the α or β position forming a hydroxy fatty acid. Alternatively, an additional proton can be abstracted from the β-position, forming water and a carbocation, which can readily decarboxylate to form the terminal olefin [PMID 21216900].

Reaction steps:
1. a long-chain fatty acid + hydrogen peroxide + H+ => a terminal olefin + CO2 + H2O (RXN-13243)
   no enzyme is linked to this step in the database
